Promazine
Rattus norvegicus, Comparative Toxicogenomics Database, MeSH D011395

Effects on cell and tissue processes:
- Promazine inhibits the reaction [Dopamine results in increased glycosylation], in Hippocampus (PMID 6148936)
- Promazine results in increased phospholipid biosynthetic process, in Hepatocytes, Cell Line (PMID 28552552)
